Candidate Homo sapiens genes, from OCR of the figure and alias matching: JAK1, TYK2, IRF9, IRF3, STAT1, STAT2
Candidate Mus musculus genes, from OCR of the figure and alias matching: Jak1, Tyk2, Irf9, Irf3, Stat1, Stat2

Caption: General activation of interferon-β (IFN-β) transcription and induction of IFN-stimulated genes. Biochemical and structural features in the RNA genome or dsRNA produced through viral replication is recognized by RIG-I and Mda5 in the cytoplasm leading to the activation and translocation of IRF-3 and NF-κB into the nucleus where they are involved in initiating the transcription of IFN-β. In addition, 5’-triphosphorylated dsRNA in nucleocapsids triggers the activation of RIG-I and its downstream signaling, as has been shown for Rift Valley fever virus (RVFV) and La Crosse virus (LACV) []. The resulting IFN-β is transported out of the cell where it binds to IFN receptors (IFNAR), thereby activating the JAK/STAT pathway leading to the transcription of a number of different IFN stimulated genes that aim to restrict viral replication and spread and initiate an antiviral state in uninfected cells.
Paper: Non-Structural Proteins of Arthropod-Borne Bunyaviruses: Roles and Functions. Saleh Eifan, et al. Viruses. 2013 Oct;5(10):2447-2468. PMC3814597, F2
Pathway figure: General activation of interferonB (IFNB) transcription and induction of IFN-stimulated genes
